[Myeline basic protein] L-arginine
KEGG compound C05207
Also called: [Myelin basic protein]-arginine

Properties
  Formula: C7H13N5O2R2

Reactions
  S-Adenosyl-L-methionine + [Myeline basic protein] L-arginine <=> S-Adenosyl-L-homocysteine + [Myeline basic protein] N(omega)-methyl-L-arginine (R04719)

Comment
  Generic compound in reaction hierarchy

Cross-references
  PubChem: 7612
  ChEBI: 10166
